Pathway figure: Reducing VEGFB accelerates NAFLD and insulin resistance in mice via inhibiting AMPK signaling pathway
Paper: Reducing VEGFB accelerates NAFLD and insulin resistance in mice via inhibiting AMPK signaling pathway. Rongrong Li, et al. J Transl Med. 2022;20:341. PMC9338666, F1
Candidate Homo sapiens genes, from OCR of the figure and alias matching: UTS2R, SLC14A2, MICE, VEGFB

Caption: The construction of VEGFB gene knockout mice. A The structure of VEGFB gene. B Process of constructing systemic of VEGFB gene knockout mice by Crispr/Cas9
